# References for The Bispidine Scafford Transporter (BST) Family (TC 1.D.237)

Singh, H., N. Khatoon, S.K. Bhardwaj, P. Kampani, T.K. Nayak, and V. Haridas. (2023). Bispidine as a versatile scaffold: From topological hosts to transmembrane transporters. Chembiochem e202300502. [Epub: Ahead of Print]